aristolochic acid I (part 2 of 2)
Rattus norvegicus, Comparative Toxicogenomics Database, MeSH C000228

- [aristolochic acid I co-treated with aristolochic acid II] results in decreased expression of NPHS2 mRNA (PMID 23912714)
- [1-phenylazo-2-naphthol co-treated with aristolochic acid I] results in increased expression of NQO1 mRNA (PMID 26845733)
- [aristolochic acid I co-treated with 1-phenylazo-2-naphthol] results in increased expression of and results in increased activity of NQO1 protein (PMID 26845733)
- [aristolochic acid I co-treated with aristolochic acid II] results in increased expression of NQO1 mRNA (PMID 23912714)
- Curcumin inhibits the reaction [aristolochic acid I results in decreased expression of NQO1 mRNA] (PMID 36037877)
- Curcumin inhibits the reaction [aristolochic acid I results in decreased expression of NQO1 protein] (PMID 36037877)
- [aristolochic acid I co-treated with aristolochic acid II] results in increased expression of NR1D1 mRNA (PMID 23912714)
- [aristolochic acid I co-treated with aristolochic acid II] results in decreased expression of OXNAD1 mRNA (PMID 23912714)
- [aristolochic acid I co-treated with aristolochic acid II] results in decreased expression of PABPC1 mRNA (PMID 23912714)
- 3-methyladenine inhibits the reaction [aristolochic acid I results in increased cleavage of PARP1 protein] (PMID 23939141)
- [aristolochic acid I co-treated with Probenecid] results in decreased expression of PDK4 protein (PMID 38428544)
- Grape Seed Proanthocyanidins inhibits the reaction [aristolochic acid I results in decreased expression of PIK3CB mRNA] (PMID 35850572)
- [aristolochic acid I co-treated with aristolochic acid II] results in decreased expression of PKLR mRNA (PMID 23912714)
- [aristolochic acid I co-treated with Probenecid] results in decreased expression of PLIN2 protein (PMID 38428544)
- POR protein results in increased metabolism of aristolochic acid I (PMID 26845733)
- [aristolochic acid I co-treated with aristolochic acid II] results in decreased expression of PRSS35 mRNA (PMID 23912714)
- [aristolochic acid I co-treated with aristolochic acid II] results in decreased expression of PSMA1 mRNA (PMID 23912714)
- [aristolochic acid I co-treated with aristolochic acid II] results in increased expression of PTPRCAP mRNA (PMID 23912714)
- [aristolochic acid I co-treated with aristolochic acid II] results in decreased expression of RBM25 mRNA (PMID 23912714)
- [aristolochic acid I co-treated with aristolochic acid II] results in decreased expression of RGN mRNA (PMID 23912714)
- [aristolochic acid I co-treated with aristolochic acid II] results in decreased expression of RPS9 mRNA (PMID 23912714)
- [aristolochic acid I co-treated with aristolochic acid II] results in increased expression of SCIN mRNA (PMID 23912714)
- [aristolochic acid I co-treated with aristolochic acid II] results in increased expression of SERPINA10 mRNA (PMID 23912714)
- [aristolochic acid I co-treated with aristolochic acid II] results in decreased expression of SGK1 mRNA (PMID 23912714)
- Curcumin inhibits the reaction [aristolochic acid I results in decreased expression of SIRT1 mRNA] (PMID 36037877)
- Curcumin inhibits the reaction [aristolochic acid I results in decreased expression of SIRT1 protein] (PMID 36037877)
- [aristolochic acid I co-treated with aristolochic acid II] results in decreased expression of SLC16A4 mRNA (PMID 23912714)
- [aristolochic acid I co-treated with aristolochic acid II] results in decreased expression of SLC26A1 mRNA (PMID 23912714)
- [aristolochic acid I co-treated with Probenecid] results in increased expression of SLC26A4 protein (PMID 38428544)
- [aristolochic acid I co-treated with aristolochic acid II] results in increased expression of SLC35A3 mRNA (PMID 23912714)
- [aristolochic acid I co-treated with aristolochic acid II] results in decreased expression of SLC51B mRNA (PMID 23912714)
- [aristolochic acid I co-treated with aristolochic acid II] results in increased expression of SLFN4 mRNA (PMID 23912714)
- [aristolochic acid I co-treated with aristolochic acid II] results in decreased expression of SNCA mRNA (PMID 23912714)
- Curcumin inhibits the reaction [aristolochic acid I results in decreased activity of SOD1 protein] (PMID 36037877)
- [aristolochic acid I co-treated with aristolochic acid II] results in increased expression of SPATA22 mRNA (PMID 23912714)
- [aristolochic acid I co-treated with aristolochic acid II] results in increased expression of SPP1 protein (PMID 23912714)
- [aristolochic acid I co-treated with aristolochic acid II] results in decreased expression of SSB mRNA (PMID 23912714)
- [aristolochic acid I co-treated with aristolochic acid II] results in decreased expression of SSR3 mRNA (PMID 23912714)
- [aristolochic acid I co-treated with aristolochic acid II] results in increased expression of ST6GALNAC2 mRNA (PMID 23912714)
- [aristolochic acid I co-treated with aristolochic acid II] results in decreased expression of STRN3 mRNA (PMID 23912714)
- [aristolochic acid I co-treated with aristolochic acid II] results in increased expression of SULT1B1 mRNA (PMID 23912714)
- [aristolochic acid I co-treated with aristolochic acid II] results in increased expression of SV2B mRNA (PMID 23912714)
- [aristolochic acid I co-treated with aristolochic acid II] results in increased secretion of TGFB1 protein (PMID 25663515)
- [aristolochic acid I co-treated with aristolochic acid II] results in increased expression of TMT1B mRNA (PMID 23912714)
- [aristolochic acid I co-treated with aristolochic acid II] results in increased expression of TRG mRNA (PMID 23912714)
- [aristolochic acid I co-treated with aristolochic acid II] results in increased expression of UGT1A1 mRNA (PMID 23912714)
- [aristolochic acid I co-treated with aristolochic acid II] results in increased expression of UGT1A6 mRNA (PMID 23912714)
- [aristolochic acid I co-treated with aristolochic acid II] results in increased expression of UGT2B17 mRNA (PMID 23912714)
- [aristolochic acid I co-treated with aristolochic acid II] results in increased expression of UGT2B35 mRNA (PMID 23912714)
- [aristolochic acid I co-treated with aristolochic acid II] results in increased expression of UGT2B7 mRNA (PMID 23912714)
- [aristolochic acid I co-treated with aristolochic acid II] results in decreased expression of VIM mRNA (PMID 23912714)
- [aristolochic acid I co-treated with aristolochic acid II] results in increased expression of VIM protein (PMID 25663515)
- [aristolochic acid I co-treated with aristolochic acid II] results in decreased expression of ZFP36L1 mRNA (PMID 23912714)

Effects on cell and tissue processes:
- aristolochic acid I results in increased apoptotic body, in Liver (PMID 34167444)
- aristolochic acid I results in increased apoptotic mitochondrial changes, in Kidney (PMID 36037877)
- Curcumin inhibits the reaction [aristolochic acid I results in increased apoptotic mitochondrial changes], in Kidney (PMID 36037877)
- arginyl-2,'6'-dimethyltyrosyl-lysyl-phenylalaninamide inhibits the reaction [aristolochic acid I results in increased apoptotic process], in Kidney Tubules, Proximal, Epithelial Cells, Cell Line, Transformed (PMID 31884831)
- aristolochic acid I results in increased apoptotic process, in Liver (PMID 35850572)
- aristolochic acid I results in increased apoptotic process, in Kidney Tubules, Proximal, Cell Line (PMID 36863539)
- aristolochic acid I results in increased apoptotic process, in Kidney Tubules, Proximal, Epithelial Cells, Cell Line, Transformed (PMID 31884831)
- Celecoxib inhibits the reaction [aristolochic acid I results in increased apoptotic process], in Kidney Tubules, Proximal, Cell Line (PMID 36863539)
- Grape Seed Proanthocyanidins inhibits the reaction [aristolochic acid I results in increased apoptotic process], in Liver (PMID 35850572)
- aristolochic acid I affects arachidonic acid metabolic process, in Kidney Tubules, Proximal, Cell Line (PMID 36863539)
- [aristolochic acid I affects arachidonic acid metabolic process] which results in increased abundance of and results in increased secretion of Arachidonic Acid, in Kidney Tubules, Proximal, Cell Line (PMID 36863539)
- arginyl-2,'6'-dimethyltyrosyl-lysyl-phenylalaninamide inhibits the reaction [[aristolochic acid I results in decreased ATP metabolic process] which results in decreased abundance of Adenosine Triphosphate], in Kidney Tubules, Proximal, Epithelial Cells, Cell Line, Transformed, Mitochondria (PMID 31884831)
- aristolochic acid I results in decreased ATP metabolic process, in Kidney Tubules, Proximal, Epithelial Cells, Cell Line, Transformed, Mitochondria (PMID 31884831)
- [aristolochic acid I results in decreased ATP metabolic process] which results in decreased abundance of Adenosine Triphosphate, in Kidney Tubules, Proximal, Epithelial Cells, Cell Line, Transformed, Mitochondria (PMID 31884831)
- aristolochic acid I results in decreased cell population proliferation, in Kidney, Epithelial Cells, Cell Line (PMID 24412304)
- aristolochic acid I results in decreased cellular metabolic process, in Kidney Tubules, Proximal, Cell Line (PMID 36863539)
- aristolochic acid I results in decreased cellular metabolic process, in Kidney Tubules, Proximal, Epithelial Cells, Cell Line, Transformed (PMID 31884831)
- Celecoxib inhibits the reaction [aristolochic acid I results in decreased cellular metabolic process], in Kidney Tubules, Proximal, Cell Line (PMID 36863539)
- aristolochic acid I results in increased cellular response to DNA damage stimulus, in Kidney Cortex (PMID 30940547)
- aristolochic acid I results in increased cellular response to DNA damage stimulus, in Urinary Bladder (PMID 30940547)
- [aristolochic acid I co-treated with aristolochic acid II] results in increased collagen fibril organization, in Kidney Cortex (PMID 25663515)
- aristolochic acid I results in increased collagen fibril organization, in Kidney Tubules (PMID 35690179)
- aristolochic acid I results in increased complement activation, in Kidney (PMID 35690179)
- aristolochic acid I results in increased complement activation, in Serum (PMID 35690179)
- [aristolochic acid I results in increased complement activation] which results in increased expression of C3 protein, in Kidney (PMID 35690179)
- [aristolochic acid I results in increased complement activation] which results in increased expression of C3 protein, in Serum (PMID 35690179)
- [aristolochic acid I results in increased complement activation] which results in increased expression of C5 protein, in Kidney (PMID 35690179)
- [aristolochic acid I results in increased complement activation] which results in increased expression of C5 protein, in Serum (PMID 35690179)
- aristolochic acid I affects creatinine metabolic process, in Serum (PMID 35690179)
- [aristolochic acid I affects creatinine metabolic process] which results in increased abundance of Creatinine, in Serum (PMID 35690179)
- aristolochic acid I results in increased detection of oxidative stress, in Kidney (PMID 35690179, 36037877)
- aristolochic acid I results in increased detection of oxidative stress, in Liver (PMID 34167444, 35850572)
- [aristolochic acid I results in increased detection of oxidative stress] which results in decreased activity of CAT protein, in Kidney (PMID 35690179)
- [aristolochic acid I results in increased detection of oxidative stress] which results in decreased superoxide dismutase activity, in Kidney (PMID 35690179)
- [aristolochic acid I results in increased detection of oxidative stress] which results in increased abundance of Malondialdehyde, in Kidney (PMID 35690179)
- [aristolochic acid I results in increased detection of oxidative stress] which results in increased abundance of Malondialdehyde, in Liver (PMID 34167444, 35850572)
- Curcumin inhibits the reaction [aristolochic acid I results in increased detection of oxidative stress], in Kidney (PMID 36037877)
- Grape Seed Proanthocyanidins inhibits the reaction [[aristolochic acid I results in increased detection of oxidative stress] which results in increased abundance of Malondialdehyde], in Liver (PMID 35850572)
- aristolochic acid I results in increased DNA modification, in Kidney (PMID 34269859)
- aristolochic acid I affects eating behavior (PMID 35690179)
- [aristolochic acid I co-treated with aristolochic acid II] results in decreased epithelial cell differentiation involved in kidney development, in Kidney Cortex (PMID 25663515)
- [aristolochic acid I affects mitotic cell cycle process] which results in increased G0 to G1 transition, in Kidney Tubules, Proximal, Cell Line (PMID 36863539)
- [aristolochic acid I affects mitotic cell cycle process] which results in decreased G2/M transition of mitotic cell cycle, in Kidney Tubules, Proximal, Cell Line (PMID 36863539)
- aristolochic acid I affects glutathione metabolic process, in Liver (PMID 35850572)
- [aristolochic acid I affects glutathione metabolic process] which results in decreased abundance of Glutathione, in Liver (PMID 35850572)
- Grape Seed Proanthocyanidins inhibits the reaction [[aristolochic acid I affects glutathione metabolic process] which results in decreased abundance of Glutathione], in Liver (PMID 35850572)
- aristolochic acid I results in decreased glutathione peroxidase activity, in Liver (PMID 34167444, 35850572)
- Grape Seed Proanthocyanidins inhibits the reaction [aristolochic acid I results in decreased glutathione peroxidase activity], in Liver (PMID 35850572)
- aristolochic acid I results in increased L-aspartate:2-oxoglutarate aminotransferase activity, in Serum (PMID 35850572)
- aristolochic acid I results in increased L-aspartate:2-oxoglutarate aminotransferase activity, in Liver (PMID 34167444)
- Grape Seed Proanthocyanidins inhibits the reaction [aristolochic acid I results in increased L-aspartate:2-oxoglutarate aminotransferase activity], in Serum (PMID 35850572)
- aristolochic acid I results in increased leukocyte migration involved in inflammatory response, in Kidney (PMID 35690179, 36037877)
- aristolochic acid I results in increased leukocyte migration involved in inflammatory response, in Liver (PMID 35850572)
- [aristolochic acid I results in increased leukocyte migration involved in inflammatory response] which results in increased abundance of AIF1 protein, in Kidney (PMID 35690179)
- Curcumin inhibits the reaction [aristolochic acid I results in increased leukocyte migration involved in inflammatory response], in Kidney (PMID 36037877)
- Grape Seed Proanthocyanidins inhibits the reaction [aristolochic acid I results in increased leukocyte migration involved in inflammatory response], in Liver (PMID 35850572)
- [aristolochic acid I affects regulation of mitochondrial membrane potential] which results in increased membrane depolarization, in Kidney Tubules, Proximal, Epithelial Cells, Cell Line, Transformed, Mitochondria (PMID 31884831)
- aristolochic acid I results in decreased mitochondrial DNA replication, in Kidney Tubules, Proximal, Epithelial Cells, Cell Line, Transformed, Mitochondria (PMID 31884831)
- aristolochic acid I affects mitotic cell cycle process, in Kidney Tubules, Proximal, Cell Line (PMID 36863539)
- aristolochic acid I results in increased necrotic cell death, in Kidney Tubules, Epithelial Cells (PMID 35690179)
- aristolochic acid I results in increased necrotic cell death, in Liver (PMID 35850572)
- Grape Seed Proanthocyanidins inhibits the reaction [aristolochic acid I results in increased necrotic cell death], in Liver (PMID 35850572)
- [aristolochic acid I co-treated with aristolochic acid II] inhibits the reaction [Acetylcholine inhibits the reaction [Phenylephrine results in increased positive regulation of artery smooth muscle contraction]], in Aorta, Thoracic (PMID 32119997)
- [aristolochic acid I co-treated with aristolochic acid II] inhibits the reaction [Nitroprusside inhibits the reaction [Phenylephrine results in increased positive regulation of artery smooth muscle contraction]], in Aorta, Thoracic (PMID 32119997)
- SOD1 protein inhibits the reaction [[aristolochic acid I co-treated with aristolochic acid II] inhibits the reaction [Acetylcholine inhibits the reaction [Phenylephrine results in increased positive regulation of artery smooth muscle contraction]]], in Aorta, Thoracic (PMID 32119997)
- aristolochic acid I affects prostaglandin metabolic process, in Kidney Tubules, Proximal, Cell Line (PMID 36863539)
- [aristolochic acid I affects prostaglandin metabolic process] which results in increased abundance of and results in increased secretion of Dinoprostone, in Kidney Tubules, Proximal, Cell Line (PMID 36863539)
- aristolochic acid I results in increased pyroptosis, in Kidney Tubules, Proximal, Cell Line (PMID 36863539)
- Acetylcysteine inhibits the reaction [[aristolochic acid I affects reactive oxygen species metabolic process] which results in increased abundance of Reactive Oxygen Species], in Kidney Tubules, Proximal, Cell Line (PMID 36863539)
- arginyl-2,'6'-dimethyltyrosyl-lysyl-phenylalaninamide inhibits the reaction [[aristolochic acid I results in increased reactive oxygen species metabolic process] which results in increased abundance of Reactive Oxygen Species], in Kidney Tubules, Proximal, Epithelial Cells, Cell Line, Transformed, Intracellular Space (PMID 31884831)
- aristolochic acid I affects reactive oxygen species metabolic process, in Kidney Tubules, Proximal, Cell Line (PMID 36863539)
- [aristolochic acid I affects reactive oxygen species metabolic process] which results in increased abundance of Reactive Oxygen Species, in Kidney Tubules, Proximal, Cell Line (PMID 36863539)
- aristolochic acid I results in increased reactive oxygen species metabolic process, in Kidney Tubules, Proximal, Epithelial Cells, Cell Line, Transformed, Intracellular Space (PMID 31884831)
- aristolochic acid I affects regulation of cell size, in Hepatocytes (PMID 35850572)
- Grape Seed Proanthocyanidins inhibits the reaction [aristolochic acid I affects regulation of cell size], in Hepatocytes (PMID 35850572)
- aristolochic acid I affects regulation of mitochondrial membrane potential, in Kidney Tubules, Proximal, Cell Line, Mitochondria (PMID 36863539)
- aristolochic acid I results in decreased superoxide dismutase activity, in Kidney (PMID 35690179)
- aristolochic acid I results in decreased superoxide dismutase activity, in Liver (PMID 34167444, 35850572)
- Grape Seed Proanthocyanidins inhibits the reaction [aristolochic acid I results in decreased superoxide dismutase activity], in Liver (PMID 35850572)
- aristolochic acid I results in decreased urate biosynthetic process, in Blood, Serum (PMID 38428544)
- Probenecid inhibits the reaction [aristolochic acid I results in decreased urate biosynthetic process], in Blood, Serum (PMID 38428544)
